4-amino-4-deoxy-beta-L-arabinose-lipid A biosynthesis in Wigglesworthia glossinidia brevipalpis

Class: Lipopolysaccharide metabolism

Member: Undecaprenyl phosphate-alpha-4-amino-4-deoxy-L-arabinose arabinosyl transferase, gene arnT (WIGBR1620), UniProt Q8D339, EC 2.4.2.43
  4-amino-4-deoxy-alpha-L-arabinopyranosyl di-trans,octa-cis-undecaprenyl phosphate + lipid IVA = lipid IIA + di-trans,octa-cis-undecaprenyl phosphate.
  Location: Cell inner membrane; Multi-pass membrane protein
  Function: Catalyzes the transfer of the L-Ara4N moiety of the glycolipid undecaprenyl phosphate-alpha-L-Ara4N to lipid A. The modified arabinose is attached to lipid A and is required for resistance to polymyxin and cationic antimicrobial peptides.
  Evidence for the pathway: by sequence model
